L-methionyl-tRNAfmet (cpd27378) in ModelSEED biochemistry

formula C33H44N12O22P3RS, charge -2; SMILES *OP(=O)([O-])OC[C@H]1O[C@@H](n2ccc(N)nc2=O)[C@H](O)[C@@H]1OP(=O)([O-])OC[C@H]1O[C@@H](n2ccc(N)nc2=O)[C@H](O)[C@@H]1OP(=O)([O-])OC[C@H]1O[C@@H](n2cnc3c(N)ncnc32)[C@H](OC(=O)[C@@H]([NH3+])CCSC)[C@@H]1O

Synonyms: L-methionyl-tRNA(fMet); an L-methionyl-[initiator tRNAMet]; an L-methionyl-tRNAfMet

MetaCyc L-methionyl-tRNAfmet

Formed in:
- ATP + L-Methionine + ALA-tRNAs <=> PPi + AMP + H+ + L-methionyl-tRNAfmet (rxn41178, EC 6.1.1.10)
Consumed in:
- 10-Formyltetrahydrofolate + L-methionyl-tRNAfmet <=> H+ + Tetrahydrofolate + N-formyl-L-methionyl-tRNAfmet (rxn20195, EC 2.1.2.9)
- FORMYL-THF-GLU-N + L-methionyl-tRNAfmet <=> H+ + THF-GLU-N (rxn46982, EC 2.1.2.9)